EC 3.4.24.B20: FtsH protease (BRENDA) (part 2 of 3)

Inhibitors (-):
- no inhibition by serine and cysteine protease inhibitors; Pisum sativum [Lindahl 2000]
- 3-(3,4-dichlorophenyl)-1,1-dimethyl urea; Spinacia oleracea [Yoshioka 2006]
- bromoxynil; Spinacia oleracea [Yoshioka 2006]
- EDTA; Pisum sativum [Ostersetzer 1997]
- EDTA (complete inhibition at 1 mM); Spinacia oleracea [Yoshioka 2006]
- HflC protein (purified recombinant His6-tagged, 74 kDa dimers from Escherichia coli expressed in strain Bl21, inhibits the proteolysis of lambdaCII by FtsH, i.e. HflB, both in vitro and in vivo, mechanism, overview. Each HflC molecules interacts with another HflC molecule attached to the juxtaposed HflB); Escherichia coli [Bandyopadhyay 2010]
- HflK protein (purified recombinant His6-tagged, 74 kDa dimers from Escherichia coli expressed in strain Bl21, inhibits the proteolysis of lambdaCII by FtsH, i.e. HflB, both in vitro and in vivo, mechanism, overview. Each HflK molecules interacts with another HflK molecule attached to the juxtaposed HflB); Escherichia coli [Bandyopadhyay 2010]
- ioxynil; Spinacia oleracea [Yoshioka 2006]
- o-phenanthroline; Pisum sativum [Lindahl 2000, Ostersetzer 1997]
- Trypsin; Arabidopsis thaliana [Chen 2000]
- Trypsin (removes the catalytic domain); Pisum sativum [Lindahl 2000]

Function:
- ftsH interferes with the expression or activity of phosphatases RapA, RapB, RapE and Spo0E, and interferes with the phosphorylation status of Spo0A through Spo0E; Bacillus subtilis [Le 2009]
- mechanisms of variegation suppression, including an unexpected link between var2 variegation and chloroplast translation; Arabidopsis thaliana [Liu 2010]
- evolution (FtsH gene multiplication is of adaptive value during the course of evolution of oxygenic photosynthesis); Arabidopsis thaliana [Liu 2010]
- evolution (the mode of action of FtsH proteases seems to be different between cyanobacteria and higher plants); Spinacia oleracea [Yamamoto 2008]
- malfunction (A stabilizing effect on Fur is observed in a mutant conditionally depleted in the FtsH1 subunit); Synechocystis sp. [Krynicka 2014]
- malfunction (a mutant conditionally depleted in FtsH3 is unable to induce normal expression of the IsiA chlorophyll-protein and FutA1 iron transporter upon iron deficiency due to a block in transcription, which is regulated by the Fur transcriptional repressor); Synechocystis sp. [Krynicka 2014]
- malfunction (mutants lacking isoforms FtsH2 and FtsH5 are characterized by a typical leaf-variegated phenotype); Arabidopsis thaliana [Zhang 2010]
- malfunction (the ftsh1-1 mutation Increases photosystem II sensitivity to photoinhibition, prevents photosystem II repair, and leads to the accumulation of D1 protein fragments); Chlamydomonas reinhardtii [Malnoe 2014]
- malfunction (the loss of isoform FtsH4 regulates Arabidopsis development and architecture by mediating the peroxidase-dependent interplay between hydrogen peroxide and auxin homeostasis); Arabidopsis thaliana [Zhang 2014]
- metabolism (FtsH cellular functions and regulation involving several factors, overview); Escherichia coli [Narberhaus 2009]
- metabolism (FtsH5/VAR1, FtsH2/VAR2, VAR3 and THF1 control leaf variegation in Arabidopsis thaliana); Arabidopsis thaliana [Zhang 2009]
- metabolism (enzyme regulation, overview); Spinacia oleracea, Synechocystis sp., Escherichia coli, Arabidopsis thaliana [Yamamoto 2008]
- metabolism (the thylakoid located FtsH complex in Arabidopsis is responsible for degradation of photodamaged D1 protein in concert with lumenal Deg proteases); Arabidopsis thaliana [Wagner 2012]
- physiological function (Chloroplast development promoted by the ectopic expression of cGPA1 is dependent on FtsH complexes. FtsH complexes, which are composed of type-A (FtsH1/FtsH5) and type-B (FtsH2/FtsH8) subunits, are required for cGPA1-promoted chloroplast development in the leaf-variegated mutant thylakoid formation 1, thf1, overview); Arabidopsis thaliana [Zhang 2009]
- physiological function (FtsH has both chaperone and protease activities, and it is a crucial element in protein quality control, involving a number of substrates and processes, including the degradation of unneeded and damaged membrane proteins as well as soluble signaling factors); Escherichia coli [Liu 2010]
- physiological function (FtsH has to degrade or to regulate the steady-state level of one or more proteins that interfere with successful sporulation. In the absence of the ATP-dependent metalloprotease FtsH, the sporulation frequency of Bacillus subtilis cells is reduced by several orders of magnitude); Bacillus subtilis [Le 2009]
- physiological function (FtsH is a highly dynamic protease undergoing sequential transitions between five conformational states on the second timescale. Addition of ATP does not influence the number of states or change the timescale of domain motions but affects the state occupancy distribution leading to an interdomain compaction); Thermotoga maritima [Ruer 2018]
- physiological function (FtsH is a membrane-bound protein essential for the cell viability in Escherichia coli); Escherichia coli [Yamamoto 2008]
- physiological function (FtsH is a peculiar prokaryotic protease with low unfoldase activity. FtsH takes care of degrading unstable or inappropriately assembled proteins); Escherichia coli [Ayuso-Tejedor 2010]
- physiological function (FtsH is an essential membrane-bound protease that degrades integral membrane proteins as well as cytoplasmic proteins. FtsH is a stress-response protein that promotes the pathogen's ability to deal with reactive oxygen intermediates stress and is possibly involved in the regulation of FtsZ levels. Optimal intracellular levels of the essential cell-division protein FtsZ are critical for cell division and viability, overview); Mycobacterium tuberculosis [Kiran 2009]
- physiological function (FtsH is involved in quality control and the regulation of accumulation of cytochrome b6f complexes and complex C subunit B proteins. The enzyme regulates the degradation of photosystem II upon photoinhibition and phosphorus and sulfur starvation); Chlamydomonas reinhardtii [Malnoe 2014]
- physiological function (FtsH is the only known membrane-anchored AAA protease in bacteria that fulfills a variety of regulatory functions. FtsH-mediated regulation of LpxC levels by proteolysis crucial for cell viability. FtsH is involved in the quality control of misfolded or incorrectly inserted membrane proteins and acts either as a chaperone to help them refold or degrades them. Another important function of FtsH in Escherichia coli is control of heat shock gene expression, overview); Escherichia coli [Narberhaus 2009]
- physiological function (VAR2, a subunit of the chloroplast FtsH complex, is involved in turnover of the photosystem II reaction center D1 protein, as well as in other processes required for the development and maintenance of the photosynthetic apparatus); Arabidopsis thaliana [Liu 2010]
- physiological function (comparison of the low light, high nutrient strain Prochlorococcus marinus MIT 9313, the high light, low nutrient Prochlorococcus marinus MED 4, and the high light, high nutrient marine Synechococcus strain WH 8102, under low and high growth light levels. The strains differ significantly in their rates of photosystem II repair under high light and in their capacity to remove the PsbA protein as the first step in the photosystem II repair process. All strains remove the PsbD subunit at the same rate that they remove PsbA. When grown under low light, MIT 9313 loses active photosystem II quickly when shifted to high light, but has no measurable capacity to remove PsbA. MED 4 and WH 8102 show less rapid loss of photosystem II and considerable capacity to remove PsbA); Prochlorococcus marinus subsp. pastoris [Bonisteel 2018]
- physiological function (comparison of the low light, high nutrient strain Prochlorococcus marinus MIT 9313, the high light, low nutrient Prochlorococcus marinus MED 4, and the high light, high nutrient marine Synechococcus strain WH 8102, under low and high growth light levels. The strains differ significantly in their rates of photosystem II repair under high light and in their capacity to remove the PsbA protein as the first step in the photosystem II repair process. All strains remove the PsbD subunit at the same rate that they remove PsbA. When grown under low light, MIT 9313 loses active photosystem II quickly when shifted to high light, but has no measurable capacity to remove PsbA. MED 4 and WH 8102 show less rapid loss of photosystem II and considerable capacity to remove PsbA. MIT 9313 has less of the FtsH protease); Prochlorococcus marinus [Bonisteel 2018]
- physiological function (filamentation temperature-sensitive H, FtsH, is a membrane-anchored ATP-dependent metalloprotease); Zea mays [Yue 2010]
- physiological function (in chloroplasts, the most clearly defined function of FtsH is in photosystem II, PSII, repair, where it degrades photooxidatively damaged D1 proteins); Arabidopsis thaliana [Liu 2010]
- physiological function (in chloroplasts, the most clearly defined function of FtsH is in photosystem II, PSII, repair, where it degrades photooxidatively damaged D1 proteins. The AtFtsH6 isoform degrades the light-harvesting complex of PSII, LHCII, under conditions of high light and senescence); Arabidopsis thaliana [Liu 2010]
- physiological function (in chloroplasts, the most clearly defined function of FtsH is in photosystem II, PSII, repair, where it degrades photooxidatively damaged D1 proteins. slr0228 is involved in the early steps of D1 degradation and also plays a role in the removal of other damaged or unassembled thylakoid proteins); Synechocystis sp. [Liu 2010]
- physiological function (initiation of singlet oxygen signaling in grana margins depends on EX1 and the ATP-dependent zinc metalloprotease FtsH. FtsH cleaves also the D1 protein during the disassembly of damaged PSII, EX1-and singlet oxygen-mediated may be spatially but also functionally associated with the repair of PSII); Arabidopsis thaliana [Wang 2016]
- physiological function (interplay between N-terminal methionine excision and FtsH protease is essential for normal chloroplast development and function. The N-terminally processed D1 and D2 polypeptide chains are primarily degraded by the FtsH complex, which ensures their quality control); Arabidopsis thaliana [Adam 2011]
- physiological function (isoform FtsH2 is involved in the repair of photosystem II within the thylakoid membranes); Synechocystis sp. [Sacharz 2015]
- physiological function (mutation of FtsH11 gene causes significant decreases in photosynthetic efficiency of photosystems when environmental temperature raises above optimal. Under moderately high temperatures, the FtsH11 mutant shows significant decreases in electron transfer rates of photosystem II (PSII) and photosystem I (PSI), decreases in photosynthetic capabilities of PSII and PSI, increases in non-photochemical quenching, and a host of other chlorophyll fluorescence parameter changes. For plants grown under normal temperature and subjected to the high light treatment, no significant difference in chlorophyll fluorescence parameters is found between the FtsH11 mutant and Col-0 WT plants); Arabidopsis thaliana [Chen 2018]
- physiological function (part of the FtsH hexamers are juxtapositioned to PSII complexes in the grana in darkness, carrying out immediate degradation of the photodamaged D1 protein under light stress); Spinacia oleracea [Yoshioka 2010]
- physiological function (the ATP-dependent metalloprotease FtsH is involved in the degradation of the photo- or heat-damaged D1 protein. Damage occurs in the reaction center-binding D1 protein understrong visible light and heat stress, overview); Spinacia oleracea [Yamamoto 2008]
- physiological function (the ATP-dependent zinc metallopeptidase is a cell division protein); Synechocystis sp., Arabidopsis thaliana [Yamamoto 2008]
- physiological function (the ATP-dependent zinc metallopeptidase is a cell division protein. FtsH2 and FtsH5 are responsible for leaf variegation and proteolysis of photodamaged D1 protein in Arabidopsis); Arabidopsis thaliana [Yamamoto 2008]
- physiological function (the ATP-dependent zinc metallopeptidase is involved in the degradation of both Lhcb3 and Lhcb1 during senescence and high-light acclimation); Arabidopsis thaliana [Yamamoto 2008]
- physiological function (the ATP-dependent zinc metallopeptidase is involved in the repair of PSII following damage incurred during photoinhibition. FtsH2 and FtsH5 are responsible for leaf variegation and proteolysis of photodamaged D1 protein in Arabidopsis); Arabidopsis thaliana [Yamamoto 2008]
- physiological function (the FtsH1 protease is involved in the acclimation of cells to iron deficiency); Synechocystis sp. [Krynicka 2014]
- physiological function (the FtsH2 protease plays a key role in the degradation of both precursor and mature forms of D1 following donor-side photoinhibition, and in the selective degradation of photodamaged D1 protein and incompletely processed forms of the D1 protein during the repair of photosystem II in the cyanobacterium, overview. The FtsH2 protease participates in fast D1 replacement in the psbO deletion strain); Synechocystis sp. [Komenda 2010]
- physiological function (the FtsH2/FtsH3 complex is involved in photoprotection); Synechocystis sp. [Krynicka 2014]
- physiological function (the FtsH2/FtsH3 complex is involved in photoprotection. The FtsH3 protease is involved in the acclimation of cells to iron deficiency); Synechocystis sp. [Krynicka 2014]
- physiological function (the heteromeric FtsH complex is important for maintaining thylakoid membranes); Nicotiana tabacum [Kato 2012]
- physiological function (the proteolytic activity, and not only the ATPase one, is essential for conferring thermotolerance to the plants. FTSH11 interacts with different components of the CPN60 chaperonin. CPN60s as well as a number of envelope, stroma and thylakoid proteins are found associated with proteolytically inactive FTSH11. In a knockout strain, protein TIC40 is highly stabilized. The nucleotide antiporter PAPST2, the fatty acid binding protein FAP1 and the chaperone HSP70 are trapped in an affinity enrichment assay); Arabidopsis thaliana [Adam 2019]
- physiological function FtsH1 is a regulatory protein for organelle biogenesis in Plasmodium falciparum Plasmodium falciparum; Plasmodium falciparum [Tanveer 2013]

Expression:
- construction of a DELTAPsbO/DELTASlr0228 double mutant strain that shows the presence of newly synthesized, unassembled D1 protein, especially its non-mature forms pD1 and iD1, not observed in the not in the DELTAPsbO single mutant. Inactivation of the slr0228 gene in the DELTAPsbV strain markedly increases the accumulation the monomeric PSII core complex RCC(1) and RC47 complex, the core complex lacking the inner antenna CP43, but still there is no accumulation of the dimeric PSII core complex RCC(2); Synechocystis sp. [Komenda 2010]
- ethyl methanesulfonate can cause loss-of-function mutations in gene var2, D1 degradation is impaired in var2 mutant; Arabidopsis thaliana [Liu 2010]
- the knockout mutant of gene AtFtsH11 shows a phenotype susceptible to high temperature stress; Arabidopsis thaliana [Liu 2010]
- down-regulated (phosphatases RapA, RapB, RapE and Spo0E are negative regulators of FtsH); Bacillus subtilis [Le 2009]
- up-regulated (ftsH expression levels are upregulated upon exposure to agents that produce reactive oxygen and nitrogen intermediates and growth in macrophages); Mycobacterium tuberculosis [Kiran 2009]

Localisation:
- FtsH co-purifies with PSII complexes in Synechocystis; Synechocystis sp. [Liu 2010]
- chloroplast; Arabidopsis thaliana, Spinacia oleracea, Pisum sativum, Solanum lycopersicum, Synechocystis sp. [Langer 2001, Lindahl 1996, Lindahl 2000, Ostersetzer 1997, Chen 2006, Sinvany-Villalobo 2004, Shen 2007, Sun 2006, Liu 2010, Yamamoto 2008, Zhang 2009, Zhang 2010, Adam 2011, Wagner 2012, Moldavski 2012, Chen 2018, Wang 2016]
- chloroplast (FtsH comprises 12 members (AtFtsH1-AtFtsH12) including three pairs of closely related genes that are targeted to chloroplasts (AtFtsH2 and AtFtsH8, AtFtsH1 and AtFtsH5, AtFtsH7 and AtFtsH9)); Arabidopsis thaliana [Yu 2004]
- chloroplast (FtsH is encoded by a family of 12 genes. Four of them, FtsH1, 2, 5, and 8 are found in chloroplast. Mutations in two of these, FTsH2 and 5, demonstrate a visible phenotype of variegated leaves, with the phenotype of the FtsH2 mutant being more pronounced); Arabidopsis thaliana [Zaltsman 2005b]
- chloroplast (FtsH2 and FtsH8, FtsH11 and FtsH5, FtsH7 and FtsH9 are closely related pairs. FtsH2 is the most abundant FtsH protein in chloroplast, followed by FtsH5. FtsH2 mutant has the most severe variegation and sensitivity to photoinhibition. The FtsH5 mutant shows similar, although much less pronounced, defects. FtsH8 and FtsH1 mutants behave like wild type plants. The overexpression of FtsH8 complements the FtsH2 mutant, and overexpression of FtsH1 complements the FtsH5 mutant. Thus, the genes within these closely related pairs are fully redundant); Arabidopsis thaliana [Adam 2006]
- chloroplast (chloroplast envelope); Arabidopsis thaliana [Adam 2019]
- chloroplast (gene var2 expression influences the chloroplast structure); Arabidopsis thaliana [Chen 2000]
- chloroplast (isoforms FtsH1 and FtsH2 are the major isoforms comprising the FtsH complex in tobacco chloroplasts); Nicotiana tabacum [Kato 2012]
- chloroplast envelope membrane (isoforms FtsH 7 and 9 are localized in the chloroplast envelope membrane); Arabidopsis thaliana [Wagner 2012]
- chloroplast stroma; Spinacia oleracea, Arabidopsis thaliana, Synechocystis sp. [Yoshioka 2011]
- cytoplasmic membrane (FtsH1/FtsH3 complex); Synechocystis sp. [Krynicka 2014]
- cytoplasmic membrane (isoform FtsH1 is found mainly in the cytoplasmic membrane); Synechocystis sp. [Sacharz 2015]
- granum (hexamers of the FtsH proteases are localized near the Photosystem II complexes at the grana); Spinacia oleracea, Arabidopsis thaliana, Synechocystis sp. [Yoshioka 2011]
- membrane; Escherichia coli, Zea mays, Thalassiosira pseudonana [Ayuso-Tejedor 2010, Yue 2010, Campbell 2013]
- membrane (the hexameric FtsH protease is anchored to the inner membrane by two transmembrane helices per monomer such that both termini protrude into the cytoplasm); Escherichia coli [Narberhaus 2009]
- mitochondrial membrane; Arabidopsis thaliana [Zhang 2014]
- mitochondrion; Arabidopsis thaliana [Adam 2006, Sinvany-Villalobo 2004, Liu 2010, Yamamoto 2008, Chen 2018]
- mitochondrion inner mitochondrial membrane; Plasmodium falciparum [Tanveer 2013]
- plasma membrane; Escherichia coli [Liu 2010]
- thylakoid; Spinacia oleracea, Arabidopsis thaliana [Yoshioka 2006, Moldavski 2012]
- thylakoid membrane; Pisum sativum, Synechocystis sp., Spinacia oleracea, Arabidopsis thaliana, Chlamydomonas reinhardtii [Lindahl 2000, Komenda 2006, Yoshioka 2006, Zhang 2007, Komenda 2007, Shen 2007, Liu 2010, Yamamoto 2008, Zhang 2009, Yoshioka 2011, Zhang 2010, Adam 2011, Malnoe 2014]
- thylakoid membrane (FtsH is found not only in the stroma thylakoids but also in the Photosystem II-enriched grana membranes (more abundant in the stroma thylakoids than in the grana)); Spinacia oleracea [Yoshioka 2010]
- thylakoid membrane (FtsH1/FtsH3 complex); Synechocystis sp. [Krynicka 2014]
- thylakoid membrane (VAR1 forms complexes with VAR2); Arabidopsis thaliana [Yamamoto 2008]
- thylakoid membrane (exclusively, integral membrane protein, the hydrophilic part is exposed to the stroma of the chloroplast); Spinacia oleracea, Pisum sativum, Arabidopsis thaliana [Lindahl 1996, Ostersetzer 1997]
- thylakoid membrane (integral membrane protein); Arabidopsis thaliana [Langer 2001]
- thylakoid membrane (isoform FtsH protein 2 is found either in the thylakoid or at the interface between the thylakoid and cytoplasmic membranes); Synechocystis sp. [Sacharz 2015]
- thylakoid membrane (isoform FtsH protein 3 is found either in the thylakoid or at the interface between the thylakoid and cytoplasmic membranes); Synechocystis sp. [Sacharz 2015]
- thylakoid membrane (isoform FtsH protein 4is found either in the thylakoid or at the interface between the thylakoid and cytoplasmic membranes); Synechocystis sp. [Sacharz 2015]
- thylakoid membrane (isoforms FtsH 1, 2, 5 and 8 are localized in the thylakoid membrane); Arabidopsis thaliana [Wagner 2012]
- thylakoid membrane (mostly of stroma thylakoids); Spinacia oleracea [Yamamoto 2008]
- thylakoid membrane (protein is imported into isolated chloroplasts); Arabidopsis thaliana [Chen 2000]
- thylakoid membrane (the precursor of FtsH2 requires the proton gradient whereas the precursor of FtsH5 requires NTPs for thylakoid integration); Arabidopsis thaliana [Rodrigues 2011]

Source tissue:
- no activity in etiolated seedlings; Pisum sativum [Lindahl 1996]
- quantitative real time RT-PCR expression analysis, and expression pattern under nutrient starvation, effects on expression levels of the ftsh genes, overview; Prochlorococcus marinus [Gomez-Baena 2009]
- semi-quantitative tissue-specific expression analysis of ZmFtsH2A in maize, overview; Zea mays [Yue 2010]
- corn ear; Zea mays [Yue 2010]
- cotyledon; Arabidopsis thaliana [Liu 2010]
- hypocotyl; Arabidopsis thaliana [Chen 2006]
- leaf; Arabidopsis thaliana, Spinacia oleracea, Solanum lycopersicum, Zea mays, Nicotiana tabacum [Chen 2000, Yoshioka 2006, Shen 2007, Sun 2006, Liu 2010, Yue 2010, Yamamoto 2008, Zhang 2009, Kato 2012, Zhang 2010, Adam 2019]
- leaf (FtsH is encoded by a family of 12 genes. Four of them, FtsH1, 2, 5, and 8 are found in chlorplast. Mutations in two of these, FTsH2 and 5, demonstrate a visible phenotype of variegated leaves. Transcription level in the FtsH2 mutant is higher than in the wild-type. FtsH protein level in the FtsH2 mutant is ca. 50% of that found in the wild-type); Arabidopsis thaliana [Zaltsman 2005b]
- leaf (the most abundant FtsH isoenzyme is FtsH2, followed by FtsH5 and 8, with FtsH being accumulated to only 10% of FtsH2 level); Arabidopsis thaliana [Sinvany-Villalobo 2004]
- root; Zea mays [Yue 2010]
- seedling; Pisum sativum [Lindahl 1996, Ostersetzer 1997]
- stem; Zea mays [Yue 2010]
- tassel; Zea mays [Yue 2010]

References:
[Langer 2001] Langer, T.; Kaser, M.; Klanner, C.; Leonhard, K. AAA proteases of mitochondria: quality control of membrane proteins and regulatory functions during mitochondrial biogenesis (2001), Biochem. Soc. Trans., 29, 431-436.
[Lindahl 1996] Lindahl, M.; Tabak, S.; Cseke, L.; Pichersky, E.; Andersson, B.; Adam, Z. Identification, characterization, and molecular cloning of a homologue of the bacterial FtsH protease in chloroplasts of higher plants (1996), J. Biol. Chem., 271, 29329-29334.
[Lindahl 2000] Lindahl, M.; Spetea, C.; Hundal, T.; Oppenheim, A.B.; Adam, Z.; Andersson, B. The thylakoid FtsH protease plays a role in the light-induced turnover of the photosystem II D1 protein (2000), Plant Cell, 12, 419-431.
[Ostersetzer 1997] Ostersetzer, O.; Adam, Z. Light-stimulated degradation of an unassembled Rieske FeS protein by a thylakoid-bound protease: the possible role of the FtsH protease (1997), Plant Cell, 9, 957-965.
[Chen 2000] Chen, M.; Choi, Y.; Voytas, D.F.; Rodermel, S. Mutations in the Arabidopsis VAR2 locus cause leaf variegation due to the loss of a chloroplast FtsH protease (2000), Plant J., 22, 303-313.
[Adam 2006] Adam, Z.; Rudella, A.; van Wijk, K.J. Recent advances in the study of Clp, FtsH and other proteases located in chloroplasts (2006), Curr. Opin. Plant Biol., 9, 234-240.
[Komenda 2006] Komenda, J.; Barker, M.; Kuvikova, S.; de Vries, R.; Mullineaux, C.W.; Tichy, M.; Nixon, P.J. The FtsH protease slr0228 is important for quality control of photosystem II in the thylakoid membrane of Synechocystis sp. PCC 6803 (2006), J. Biol. Chem., 281, 1145-1151.
[Yoshioka 2006] Yoshioka, M.; Uchida, S.; Mori, H.; Komayama, K.; Ohira, S.; Morita, N.; Nakanishi, T.; Yamamoto, Y. Quality control of photosystem II. Cleavage of reaction center D1 protein in spinach thylakoids by FtsH protease under moderate heat stress (2006), J. Biol. Chem., 281, 21660-21669.
[Yu 2004] Yu, F.; Park, S.; Rodermel, S.R. The Arabidopsis FtsH metalloprotease gene family: interchangeability of subunits in chloroplast oligomeric complexes (2004), Plant J., 37, 864-876.
[Zaltsman 2005b] Zaltsman, A.; Feder, A.; Adam, Z. Developmental and light effects on the accumulation of FtsH protease in Arabidopsis chloroplasts--implications for thylakoid formation and photosystem II maintenance (2005), Plant J., 42, 609-617.
[Chen 2006] Chen, J.; Burke, J.J.; Velten, J.; Xin, Z. FtsH11 protease plays a critical role in Arabidopsis thermotolerance (2006), Plant J., 48, 73-84.
[Sinvany-Villalobo 2004] Sinvany-Villalobo, G.; Davydov, O.; Ben-Ari, G.; Zaltsman, A.; Raskind, A.; Adam, Z. Expression in multigene families. Analysis of chloroplast and mitochondrial proteases (2004), Plant Physiol., 135, 1336-1345.
[Zhang 2007] Zhang, P.; Sicora, C.I.; Vorontsova, N.; Allahverdiyeva, Y.; Battchikova, N.; Nixon, P.J.; Aro, E.M. FtsH protease is required for induction of inorganic carbon acquisition complexes in Synechocystis sp. PCC 6803 (2007), Mol. Microbiol., 65, 728-740.
[Komenda 2007] Komenda, J.; Tichy, M.; Prasil, O.; Knoppova, J.; Kuvikova, S.; de Vries, R.; Nixon, P.J. The exposed N-terminal tail of the D1 subunit is required for rapid D1 degradation during photosystem II repair in Synechocystis sp PCC 6803 (2007), Plant Cell, 19, 2839-2854.
[Shen 2007] Shen, G.; Adam, Z.; Zhang, H. The E3 ligase AtCHIP ubiquitylates FtsH1, a component of the chloroplast FtsH protease, and affects protein degradation in chloroplasts (2007), Plant J., 52, 309-321.
[Sun 2006] Sun, A.; Yi, S.; Yang, J.; Zhao, C.; Liu, J. Identification and characterization of a heat-inducible ftsH gene from tomato (Lycopersicon esculentum Mill.) (2006), Plant Sci., 170, 551-562.
[Bandyopadhyay 2010] Bandyopadhyay, K.; Parua, P.K.; Datta, A.B.; Parrack, P. Escherichia coli HflK and HflC can individually inhibit the HflB (FtsH)-mediated proteolysis of lambdaCII in vitro (2010), Arch. Biochem. Biophys., 501, 239-243.
[Komenda 2010] Komenda, J.; Knoppova, J.; Krynicka, V.; Nixon, P.J.; Tichy, M. Role of FtsH2 in the repair of photosystem II in mutants of the cyanobacterium Synechocystis PCC 6803 with impaired assembly or stability of the CaMn4 cluster (2010), Biochim. Biophys. Acta, 1797, 566-575.
[Liu 2010] Liu, X.; Yu, F.; Rodermel, S. Arabidopsis chloroplast FtsH, var2 and suppressors of var2 leaf variegation: a review (2010), J. Integr. Plant Biol., 52, 750-761.
[Ayuso-Tejedor 2010] Ayuso-Tejedor, S.; Nishikori, S.; Okuno, T.; Ogura, T.; Sancho, J. FtsH cleavage of non-native conformations of proteins (2010), J. Struct. Biol., 171, 117-124.
[Le 2009] Le, A.T.; Schumann, W. The Spo0E phosphatase of Bacillus subtilis is a substrate of the FtsH metalloprotease (2009), Microbiology, 155, 1122-1132.
[Yue 2010] Yue, G.; Hu, X.; He, Y.; Yang, A.; Zhang, J. Identification and characterization of two members of the FtsH gene family in maize (Zea mays L.) (2010), Mol. Biol. Rep., 37, 855-863.
[Yamamoto 2008] Yamamoto, Y.; Aminaka, R.; Yoshioka, M.; Khatoon, M.; Komayama, K.; Takenaka, D.; Yamashita, A.; Nijo, N.; Inagawa, K.; Morita, N.; Sasaki, T.; Yamamoto, Y. Quality control of photosystem II: impact of light and heat stresses (2008), Photosynth. Res., 98, 589-608.
[Zhang 2009] Zhang, L.; Wei, Q.; Wu, W.; Cheng, Y.; Hu, G.; Hu, F.; Sun, Y.; Zhu, Y.; Sakamoto, W.; Huang, J. Activation of the heterotrimeric G protein alpha-subunit GPA1 suppresses the ftsh-mediated inhibition of chloroplast development in Arabidopsis (2009), Plant J., 58, 1041-1053.
[Gomez-Baena 2009] Gomez-Baena, G.; Rangel, O.A.; Lopez-Lozano, A.; Garcia-Fernandez, J.M.; Diez, J. Stress responses in Prochlorococcus MIT9313 vs. SS120 involve differential expression of genes encoding proteases ClpP, FtsH and Lon (2009), Res. Microbiol., 160, 567-575.
[Narberhaus 2009] Narberhaus, F.; Obrist, M.; Fuehrer, F.; Langklotz, S. Degradation of cytoplasmic substrates by FtsH, a membrane-anchored protease with many talents (2009), Res. Microbiol., 160, 652-659.
[Kiran 2009] Kiran, M.; Chauhan, A.; Dziedzic, R.; Maloney, E.; Mukherji, S.K.; Madiraju, M.; Rajagopalan, M. Mycobacterium tuberculosis ftsH expression in response to stress and viability (2009), Tuberculosis, 89 Suppl 1, S70-S73.
[Yoshioka 2010] Yoshioka, M.; Nakayama, Y.; Yoshida, M.; Ohashi, K.; Morita, N.; Kobayashi, H.; Yamamoto, Y. Quality control of photosystem II: FtsH hexamers are localized near photosystem II at grana for the swift repair of damage (2010), J. Biol. Chem., 285, 41972-41981.
[Yoshioka 2011] Yoshioka, M.; Yamamoto, Y. Quality control of Photosystem II: Where and how does the degradation of the D1 protein by FtsH proteases start under light stress? - Facts and hypotheses (2011), J. Photochem. Photobiol. B, 104, 229-235.
[Kato 2012] Kato, Y.; Kouso, T.; Sakamoto, W. Variegated tobacco leaves generated by chloroplast FtsH suppression: implication of FtsH function in the maintenance of thylakoid membranes (2012), Plant Cell Physiol., 53, 391-404.
[Zhang 2010] Zhang, D.; Kato, Y.; Zhang, L.; Fujimoto, M.; Tsutsumi, N.; Sodmergen, N.; Sakamoto, W. The FtsH protease heterocomplex in Arabidopsis: dispensability of type-B protease activity for proper chloroplast development (2010), Plant Cell, 22, 3710-3725.
[Adam 2011] Adam, Z.; Frottin, F.; Espagne, C.; Meinnel, T.; Giglione, C. Interplay between N-terminal methionine excision and FtsH protease is essential for normal chloroplast development and function in Arabidopsis (2011), Plant Cell, 23, 3745-3760.
[Rodrigues 2011] Rodrigues, R.A.; Silva-Filho, M.C.; Cline, K. FtsH2 and FtsH5: two homologous subunits use different integration mechanisms leading to the same thylakoid multimeric complex (2011), Plant J., 65, 600-609.
[Krynicka 2014] Krynicka, V.; Tichy, M.; Krafl, J.; Yu, J.; Ka?a, R.; Boehm, M.; Nixon, P.J.; Komenda, J. Two essential FtsH proteases control the level of the Fur repressor during iron deficiency in the cyanobacterium Synechocystis sp. PCC 6803 (2014), Mol. Microbiol., 94, 609-624.
[Sacharz 2015] Sacharz, J.; Bryan, S.J.; Yu, J.; Burroughs, N.J.; Spence, E.M.; Nixon, P.J.; Mullineaux, C.W. Sub-cellular location of FtsH proteases in the cyanobacterium Synechocystis sp. PCC 6803 suggests localised PSII repair zones in the thylakoid membranes (2015), Mol. Microbiol., 96, 448-462.
[Campbell 2013] Campbell, D.A.; Hossain, Z.; Cockshutt, A.M.; Zhaxybayeva, O.; Wu, H.; Li, G. Photosystem II protein clearance and FtsH function in the diatom Thalassiosira pseudonana (2013), Photosynth. Res., 115, 43-54.
[Wagner 2012] Wagner, R.; Aigner, H.; Funk, C. FtsH proteases located in the plant chloroplast (2012), Physiol. Plant., 145, 203-214.
[Malnoe 2014] Malnoe, A.; Wang, F.; Girard-Bascou, J.; Wollman, F.A.; de Vitry, C. Thylakoid FtsH protease contributes to photosystem II and cytochrome b6f remodeling in Chlamydomonas reinhardtii under stress conditions (2014), Plant Cell, 26, 373-390.
[Zhang 2014] Zhang, S.; Zhang, D.; Yang, C. AtFtsH4 perturbs the mitochondrial respiratory chain complexes and auxin homeostasis in Arabidopsis (2014), Plant Signal. Behav., 9, 1-4.
[Moldavski 2012] Moldavski, O.; Levin-Kravets, O.; Ziv, T.; Adam, Z.; Prag, G. The hetero-hexameric nature of a chloroplast AAA+ FtsH protease contributes to its thermodynamic stability (2012), PLoS ONE, 7, e36008.
[Tanveer 2013] Tanveer, A.; Allen, S.M.; Jackson, K.E.; Charan, M.; Ralph, S.A.; Habib, S. An FtsH protease is recruited to the mitochondrion of Plasmodium falciparum (2013), PLoS ONE, 8, e74408.
[Chen 2018] Chen, J.; Burke, J.J.; Xin, Z. Chlorophyll fluorescence analysis revealed essential roles of FtsH11 protease in regulation of the adaptive responses of photosynthetic systems to high temperature (2018), BMC Plant Biol., 18, 11 .
[Adam 2019] Adam, Z.; Aviv-Sharon, E.; Keren-Paz, A.; Naveh, L.; Rozenberg, M.; Savidor, A.; Chen, J. The chloroplast envelope protease FTSH11 - interaction with CPN60 and identification of potential substrates (2019), Front. Plant Sci., 10, 428 .
[Ruer 2018] Ruer, M.; Krainer, G.; Groeger, P.; Schlierf, M. ATPase and protease domain movements in the bacterial AAA+ protease FtsH are driven by thermal fluctuations (2018), J. Mol. Biol., 430, 4592-4602 .
[Bonisteel 2018] Bonisteel, E.; Turner, B.; Murphy, C.; Melanson, J.; Duff, N.; Beardsall, B.; Xu, K.; Campbell, D.; Cockshutt, A. Strain specific differences in rates of photosystem II repair in picocyanobacteria correlate to differences in FtsH protein levels and isoform expression patterns (2018), PLoS ONE, 13, e0209115 .
[Wang 2016] Wang, L.; Kim, C.; Xu, X.; Piskurewicz, U.; Dogra, V.; Singh, S.; Mahler, H.; Apel, K. Singlet oxygen- and EXECUTER1-mediated signaling is initiated in grana margins and depends on the protease FtsH2 (2016), Proc. Natl. Acad. Sci. USA, 113, E3792-E3800 .